FOS (Homo sapiens): relations recorded in PhosphoSitePlus

FOS has its phosphorylation controlled by IKBKB [PMID 19285436]; MAPK1 [PMID 7588633, 7816602, 12134156, 12972619, 16055710, 17018293 and 8 more]; MAPK3 [PMID 7588633, 7816602, 12134156, 12972619, 16055710, 16464862 and 9 more]; MAPK7 [PMID 7816602, 16055710, 17018293, 23667255, 26296889, 27014871]; RPS6KA1 [PMID 9920881, 11585927, 16055710, 19276368, 20068231, 23186163]; SRC [PMID 17160021, 22105363].
FOS has its state changed by MAPK1 [PMID 7588633, 7816602, 10617617, 11739397, 12134156, 12972619 and 13 more]; MAPK3 [PMID 7588633, 7816602, 10617617, 11739397, 12134156, 12972619 and 14 more].